S-adenosyl-L-methionine:squalene C-methyltransferase
KEGG reaction R10169

[Equation]
2 S-Adenosyl-L-methionine + Squalene <=> 2 S-Adenosyl-L-homocysteine + 3,22-Dimethyl-1,2,23,24-tetradehydro-2,3,22,23-tetrahydrosqualene

[Compounds]
S-Adenosyl-L-methionine (C00019, C15H22N6O5S)
S-Adenosyl-L-homocysteine (C00021, C14H20N6O5S)
Squalene (C00751, C30H50)
3,22-Dimethyl-1,2,23,24-tetradehydro-2,3,22,23-tetrahydrosqualene (C20412, C32H54)

[Substrate-product pairs]
S-Adenosyl-L-methionine / S-Adenosyl-L-homocysteine (RC00003)
Squalene / 3,22-Dimethyl-1,2,23,24-tetradehydro-2,3,22,23-tetrahydrosqualene (RC03070)

[Enzymes]
squalene methyltransferase (EC 2.1.1.262)

[Comment]
two-step reaction (see R10167+R10168)

[Cross-references]
RHEA: 34646
